bisphenol A
Caiman latirostris, Comparative Toxicogenomics Database, MeSH C006780

Bisphenol A results in increased expression of protein:
- ACTA2, AR, DES (PMID 28947387)

Bisphenol A affects the expression of protein:
- ESR1 (PMID 28947387)

Effects on cell and tissue processes:
- bisphenol A results in increased cell population proliferation, in Oviducts, Epithelial Cells (PMID 28947387)
- bisphenol A affects male gonad development, in Testis (PMID 23747749)
- bisphenol A results in increased positive regulation of cell size, in Oviducts, Epithelium (PMID 28947387)
